Causal activity model. Organism: Danio rerio.

1. activity of mtor [PMID 36103894]
   is causally upstream of or within defense response to bacterium [PMID 36103894]

Gene products: mtor

Model: Defense against mycobacterium infection enabled by mtor Drer